PAPOLA: pathway-derived functional interactions
Reactome functional interaction network. Organism: Homo sapiens.

- PAPOLA is acted on by [activation, same complex, shared input] CSTF2, CSTF3.
- PAPOLA is acted on by [catalysis, same complex, shared input] CLP1, CPSF6, CPSF7, NUDT21, PCF11.
- PAPOLA is functionally linked, without direction, to [same complex, shared input] ALYREF, CHTOP, CPSF1, CPSF2, CPSF3, CPSF4, CSTF1, CSTF2T, DDX39A, DDX39B, FIP1L1, NCBP1, NCBP2, PABPN1, POLDIP3, SARNP, SYMPK, THOC1, THOC2, THOC3, THOC5, THOC6, THOC7, WDR33, ZC3H11A.
- PAPOLA is functionally linked, without direction, to [same complex] AQR, BCAS2, BUD31, CASC3, CCAR1, CD2BP2, CDC40, CDC5L, CHERP, CRNKL1, CTNNBL1, CWC15, CWC22, CWC25, CWC27, DDX23, DDX42, DDX46, DDX5, DHX15, DHX16, DHX38, DHX9, DNAJC8, EFTUD2, EIF4A3, ELAVL1, ELAVL2, FUS, GPKOW, GTF2F1, GTF2F2, HNRNPA0, HNRNPA1, HNRNPA2B1, HNRNPA3, HNRNPC, HNRNPD, HNRNPF, HNRNPH1, HNRNPH2, HNRNPK, HNRNPL, HNRNPM, HNRNPR, HNRNPU, HNRNPUL1, HSPA8, ISY1, MAGOH, MAGOHB, PCBP1, PCBP2, PHF5A, PLRG1, POLR2A, POLR2B, POLR2C, POLR2D, POLR2E, POLR2F, POLR2G, POLR2H, POLR2I, POLR2J, POLR2K, POLR2L, PPIE, PPIL1, PQBP1, PRCC, PRPF19, PRPF6, PRPF8, PTBP1, PUF60, RBM17, RBM22, RBM5, RBM8A, RBMX, RNPS1, SF3A1, SF3A2, SF3A3, SF3B1, SF3B2, SF3B3, SF3B4, SF3B5, SF3B6, SLU7, SMNDC1, SNRNP200, SNRNP40, SNRPA1, SNRPB, SNRPB2, SNRPD1, SNRPD2, SNRPD3, SNRPE, SNRPF, SNRPG, SNRPN, SNW1, SRRM1, SRRM2, SRRT, SRSF1, SRSF11, SRSF2, SRSF3, SRSF4, SRSF5, SRSF6, SRSF7, SRSF9, SUGP1, TXNL4A, U2AF1, U2AF1L4, U2AF2, U2SURP, UPF3B, WBP11, XAB2, YBX1.